Pathway figure: Crosstalk between signaling pathways that lead to colorectal cancer progression
Paper: Role of retinoids in the prevention and treatment of colorectal cancer. Catherine C Applegate, et al. World J Gastrointest Oncol. 2015 Oct 15;7(10):184-203. PMC4606174, Figure 2
Text mining of the figure suggests these Homo sapiens genes: LRP6, LRP5, CDH1, GRB2, EGFR, PTEN, APC, CTNNB1, BAD

Caption: Crosstalk between signaling pathways that lead to colorectal cancer progression. Each pathway is indicated by a specific color. Orange circles represent phosphate groups. β-Catenin is found at the cell membrane, complexed with E-cadherin, in the cytosol, and in the nucleus. Cytosolic β-catenin can be targeted for proteosomal degradation by GSK3β when GSK3β is not phosphorylated and is complexed with APC, Axin, and CK-1. Nuclear β-catenin induces gene transcription when complexed with TCF/LEF transcription factors. Ultimately, all pathways increase the transcription of genes favoring cellular proliferation (c-Myc, cyclin D1) and invasion (MMPs), most via increasing β-catenin-mediated gene transcription. CRC: Colorectal cancer; EP1-4: E-prostanoid receptor types 1-4; EGFR: Epidermal growth factor receptor; ERK: Extracellular signal-regulated kinase; K-Ras: Kirsten rat sarcoma viral oncogene homolog; FZD: Frizzled; LRP: Lipoprotein related receptor proteins 5/6; GRB2/SOS: Growth factor receptor-bound protein 2/son of sevenless; PI3K: Phosphatidylinositol-3-kinase; PIP2: Phosphatidylinositol-4,5-bisphosphate; PIP3: Phosphatidylinositol-3,4,5-triphosphate; PTEN: Phosphatase and tensin homolog deleted on chromosome 10; APC: Adenomatous polyposis coli; CK-1: Casein kinase 1; GSK3β: Glycogen synthase kinase 3β; PGE2: Prostaglandin E2; COX2: Cyclooxygenase 2; AA: Arachidonic acid; PPARγ: Peroxisome proliferator-activated receptor γ; TCF/LEF: T-cell factor/lymphoid enhancer factor; MMP: Matrix metalloproteinase; NF-κB: Nuclear factor-kappa B; AP-1: Activator protein 1.
